ADAMTS6: pathway-derived functional interactions
Reactome functional interaction network. Organism: Homo sapiens.

ADAMTS6 is acted on by [expression control] EP300.